Base Excision Repair (BER) (SPIKE map) (part 2 of 2)

Organism: Homo sapiens

Base excision repair (BER) is primarily responsible for removing small, non-helix distorting base lesions from the genome.Small deoxynucleotide (dN) lesions are likely the most widespread type of damage to the DNA. Such lesions result from several chemical processes. Base deamination produces uracil from cytosine; purine dNs are prone to spontaneous hydrolysis of their N-glycosidic bond, resulting in abasic (apurinic/apyrimidinic (AP) sites; oxidation of DNA can lead to formation of many modified nucleobases; and ring nitrogens and exocyclic groups of nucleobases are sites of electrophilic addition. The core base excision repair pathway requires the function of only four proteins: DNA glycosylase, an apurinic/apyrimidinic (AP) endonuclease or AP DNA lyase, a DNA polymerase, and a DNA ligase. The initial step in BER uses DNA glycosylases, which cleave the N-glycosyl bond between the sugar and the base, thus releasing the damaged base to form AP site. In addition to catalyzing the cleavage of N-glycosydic bonds, some glycosylases are bifunctional having an additional AP lyase activity. Processing of the AP site by AP endonuclease or AP lyase resulted in a single-strand break (SSB). Accessory proteins such as poly(ADP-ribose)polymerase-1 (PARP1) and XRCC1 aid in the continuation of the repair process by the recruitment and complexes-forming with repair proteins at the SSBs, and by chromatin modification. DNA polymerase beta (POLB) catalyzed the release of the 5’-terminal deoxyribophosphate (dRP) from the incised AP site. Excision of the damaged base, leaving only a one-nucleotide gap (the appropriate “missing” nucleotide is latter inserted by a DNA polymerase) has been referred to as short-patch (SP)-BER. When the repair patch size is of 2-10 deoxynucleotides it has been referred to as long-patch (LP)-BER). In this case, several enzymes (PCNA, FEN1 and POLB and/or POLD/POLE) act together to remove a blocking terminus that resulted from specific kind of damage to the ribose-phosphates backbone, and to excise and then polymerize a short stretch of nucleotides. The final step of BER entails ligation of the remaining nick, by either LIG1 alone or LIG3–XRCC1 complex. Two additional notes: 1). APEX1 is the main AP endonuclease of the mammalians’ BER. In addition to its central role in BER it has a pleiotropic role in controlling cellular response to oxidative stress, as a transcriptional regulator of various transcription factors or to cell survival or to cell-cycle arrest (NFkB, EGR1, TP53, and HIF1). 2). XPC-RAD26B and Muts-alpha are protein complexes involved the nucleotide excision repair pathway and mismatch repair pathway respectively. It had been shown that these complexes are also involved and promote BER.

57. Regulation_of_TRAF6_on_MAP3K5_using_Physical Interaction (conformational transition): NonActive_MAP3K5 => Active_MAP3K5
   catalyst: Active_TRAF6
58. Regulation_of_Damaged DNA bases_on_AP_using_Indirect: A-purynic A-pyrimidinic sites => A-purynic A-pyrimidinic sites
   catalyst: Damaged DNA bases
59. Regulation_of_APEX1_on_EGR1_using_Physical Interaction (conformational transition): NonActive_EGR1 => Active_EGR1
   catalyst: Active_APEX1
60. Regulation_of_TREX1_on_Damage processing_using_Other: Damage processing => Damage processing
   catalyst: Active_TREX1
61. Regulation_of_APEX1_on_TP53_using_Physical Interaction (conformational transition): NonActive_TP53 => Active_TP53
   catalyst: Active_APEX1
62. Regulation_of_APEX1_on_NFkB_using_Physical Interaction (conformational transition): NonActive_Nuclear factor kappa-B => Active_Nuclear factor kappa-B
   catalyst: Active_APEX1
63. Regulation_of_MGMT_on_Damaged DNA bases_using_Demethylation: Damaged DNA bases => Damaged DNA bases
   inhibitor: Active_MGMT
64. Regulation_of_ALKBH1_on_Damaged DNA bases_using_Other: Damaged DNA bases => Damaged DNA bases
   inhibitor: Active_ALKBH1
65. Regulation_of_APEX1_on_FOS_using_Physical Interaction (conformational transition): NonActive_FOS => Active_FOS
   catalyst: Active_APEX1
66. Regulation_of_ROS/RNS_on_Damaged DNA bases_using_Other: Damaged DNA bases => Damaged DNA bases
   catalyst: Reactive Oxygen/Nitrogen Species/
67. Regulation_of_TXN_on_NFkB_using_Other: NonActive_Nuclear factor kappa-B => Active_Nuclear factor kappa-B
   catalyst: Active_TXN
68. Regulation_of_RPA1_on_ATR-ATRIP_using_Physical Interaction (conformational transition): NonActive_ATR-ATRIP [nucleoplasm] => Active_ATR-ATRIP [nucleoplasm]
   catalyst: Active_RPA1
69. Regulation_of_APEX1_on_AP-1_I_using_Other: NonActive_AP-1 JUN:FOS => Active_AP-1 JUN:FOS
   catalyst: Active_APEX1
70. Regulation_of_TOP1_on_SSB_using_Other: Single Strand Break => Single Strand Break
   catalyst: Active_TOP1
71. Regulation_of_SSB_on_ssDNA_using_Other: Single Stranded DNA => Single Stranded DNA
   catalyst: Single Strand Break
72. Regulation_of_ERCC5_on_PCNA_using_Physical Interaction (conformational transition): NonActive_PCNA => Active_PCNA
   catalyst: Active_ERCC5
73. Regulation_of_ROS/RNS_on_APEX1_using_Other: NonActive_APEX1 => Active_APEX1
   catalyst: Reactive Oxygen/Nitrogen Species/
74. Regulation_of_ATR_on_CHEK1_using_Phosphorylation (phosphorylation): NonActive_CHEK1 => Active_CHEK1
   catalyst: Active_ATR
75. Regulation_of_GLRX_on_MAP3K5_using_Physical Interaction (conformational transition): NonActive_MAP3K5 => Active_MAP3K5
   inhibitor: Active_GLRX
76. Regulation_of_TXN_on_MAP3K5_using_Physical Interaction (conformational transition): NonActive_MAP3K5 => Active_MAP3K5
   inhibitor: Active_TXN
77. Regulation_of_911-complex_on_MUTYH_using_Physical Interaction (conformational transition): NonActive_MUTYH => Active_MUTYH
   catalyst: Active_911
78. Regulation_of_CDKN1A_on_FEN1_using_Physical Interaction (conformational transition): NonActive_FEN1 => Active_FEN1
   inhibitor: Active_CDKN1A
79. Regulation_of_CDKN1A_on_PCNA_using_Physical Interaction (conformational transition): NonActive_PCNA => Active_PCNA
   inhibitor: Active_CDKN1A
80. Regulation_of_SIRT6_on_HIST2H3C_using_Deacetylation: NonActive_HIST2H3C => Active_HIST2H3C
   catalyst: Active_SIRT6
81. Regulation_of_SIRT6_on_HIST1H3A_using_Deacetylation: NonActive_HIST1H3A => Active_HIST1H3A
   catalyst: Active_SIRT6
82. Regulation_of_SIRT6_on_HIST1H3B_using_Deacetylation: NonActive_HIST1H3B => Active_HIST1H3B
   catalyst: Active_SIRT6
83. Regulation_of_SIRT6_on_HIST1H3C_using_Deacetylation: NonActive_HIST1H3C => Active_HIST1H3C
   catalyst: Active_SIRT6
84. Regulation_of_SIRT6_on_HIST1H2AD_using_Deacetylation: NonActive_HIST1H2AD => Active_HIST1H2AD
   catalyst: Active_SIRT6
85. Regulation_of_SIRT6_on_HIST1H3E_using_Deacetylation: NonActive_HIST1H3E => Active_HIST1H3E
   catalyst: Active_SIRT6
86. Regulation_of_SIRT6_on_HIST1H3F_using_Deacetylation: NonActive_HIST1H3F => Active_HIST1H3F
   catalyst: Active_SIRT6
87. Regulation_of_SIRT6_on_HIST1H3G_using_Deacetylation: NonActive_HIST1H3G => Active_HIST1H3G
   catalyst: Active_SIRT6
88. Regulation_of_SIRT6_on_HIST1H3H_using_Deacetylation: NonActive_HIST1H3H => Active_HIST1H3H
   catalyst: Active_SIRT6
89. Regulation_of_SIRT6_on_HIST1H3I_using_Deacetylation: NonActive_HIST1H3I => Active_HIST1H3I
   catalyst: Active_SIRT6
90. Regulation_of_SIRT6_on_HIST1H3J_using_Deacetylation: NonActive_HIST1H3J => Active_HIST1H3J
   catalyst: Active_SIRT6
91. Regulation_of_SIRT6_on_H3F3A_using_Deacetylation: NonActive_H3F3A => Active_H3F3A
   catalyst: Active_SIRT6
92. Regulation_of_SIRT6_on_H3F3B_using_Deacetylation: NonActive_H3F3B => Active_H3F3B
   catalyst: Active_SIRT6
93. Regulation_of_SIRT6_on_HIST2H3A_using_Deacetylation: NonActive_HIST2H3A => Active_HIST2H3A
   catalyst: Active_SIRT6
94. Regulation_of_SIRT6_on_HIST2H3D_using_Deacetylation: NonActive_HIST2H3D => Active_HIST2H3D
   catalyst: Active_SIRT6
95. Regulation_of_Damaged DNA bases_on_TDG_using_Physical Interaction (conformational transition): NonActive_TDG => Active_TDG
   catalyst: Damaged DNA bases
96. Regulation_of_Damaged DNA bases_on_SMUG1_using_Physical Interaction (conformational transition): NonActive_SMUG1 => Active_SMUG1
   catalyst: Damaged DNA bases
97. Regulation_of_Damaged DNA bases_on_MPG_using_Physical Interaction (conformational transition): NonActive_MPG => Active_MPG
   catalyst: Damaged DNA bases
98. Regulation_of_Damaged DNA bases_on_OGG1_using_Physical Interaction (conformational transition): NonActive_OGG1 => Active_OGG1
   catalyst: Damaged DNA bases
99. Regulation_of_Damaged DNA bases_on_MUTYH_using_Physical Interaction (conformational transition): NonActive_MUTYH => Active_MUTYH
   catalyst: Damaged DNA bases
100. Regulation_of_Damaged DNA bases_on_UNG_using_Physical Interaction (conformational transition): NonActive_UNG => Active_UNG
   catalyst: Damaged DNA bases
101. Regulation_of_Damaged DNA bases_on_NEIL3_using_Physical Interaction (conformational transition): NonActive_NEIL3 => Active_NEIL3
   catalyst: Damaged DNA bases
102. Regulation_of_Damaged DNA bases_on_CCNO_using_Physical Interaction (conformational transition): NonActive_CCNO => Active_CCNO
   catalyst: Damaged DNA bases
103. Regulation_of_Damaged DNA bases_on_MBD4_using_Physical Interaction (conformational transition): NonActive_MBD4 => Active_MBD4
   catalyst: Damaged DNA bases
104. Regulation_of_Damaged DNA bases_on_NEIL1_using_Physical Interaction (conformational transition): NonActive_NEIL1 => Active_NEIL1
   catalyst: Damaged DNA bases
105. Regulation_of_Damaged DNA bases_on_NEIL2_using_Physical Interaction (conformational transition): NonActive_NEIL2 => Active_NEIL2
   catalyst: Damaged DNA bases
106. Regulation_of_Damaged DNA bases_on_NTHL1_using_Physical Interaction (conformational transition): NonActive_NTHL1 => Active_NTHL1
   catalyst: Damaged DNA bases
107. Regulation_of_PARP1_on_HIST2H3C_using_Other: NonActive_HIST2H3C => Active_HIST2H3C
   catalyst: Active_PARP1
108. Regulation_of_PARP1_on_HIST1H3A_using_Other: NonActive_HIST1H3A => Active_HIST1H3A
   catalyst: Active_PARP1
109. Regulation_of_PARP1_on_HIST1H3B_using_Other: NonActive_HIST1H3B => Active_HIST1H3B
   catalyst: Active_PARP1
110. Regulation_of_PARP1_on_HIST1H3C_using_Other: NonActive_HIST1H3C => Active_HIST1H3C
   catalyst: Active_PARP1
111. Regulation_of_PARP1_on_HIST1H2AD_using_Other: NonActive_HIST1H2AD => Active_HIST1H2AD
   catalyst: Active_PARP1
112. Regulation_of_PARP1_on_HIST1H3E_using_Other: NonActive_HIST1H3E => Active_HIST1H3E
   catalyst: Active_PARP1
113. Regulation_of_PARP1_on_HIST1H3F_using_Other: NonActive_HIST1H3F => Active_HIST1H3F
   catalyst: Active_PARP1
114. Regulation_of_PARP1_on_HIST1H3G_using_Other: NonActive_HIST1H3G => Active_HIST1H3G
   catalyst: Active_PARP1
115. Regulation_of_PARP1_on_HIST1H3H_using_Other: NonActive_HIST1H3H => Active_HIST1H3H
   catalyst: Active_PARP1
116. Regulation_of_PARP1_on_HIST1H3I_using_Other: NonActive_HIST1H3I => Active_HIST1H3I
   catalyst: Active_PARP1
117. Regulation_of_PARP1_on_HIST1H3J_using_Other: NonActive_HIST1H3J => Active_HIST1H3J
   catalyst: Active_PARP1
118. Regulation_of_PARP1_on_H3F3A_using_Other: NonActive_H3F3A => Active_H3F3A
   catalyst: Active_PARP1
119. Regulation_of_PARP1_on_H3F3B_using_Other: NonActive_H3F3B => Active_H3F3B
   catalyst: Active_PARP1
120. Regulation_of_PARP1_on_HIST2H3A_using_Other: NonActive_HIST2H3A => Active_HIST2H3A
   catalyst: Active_PARP1
121. Regulation_of_PARP1_on_HIST2H3D_using_Other: NonActive_HIST2H3D => Active_HIST2H3D
   catalyst: Active_PARP1
122. Regulation_of_PARP1_on_H2AFY_using_Other: NonActive_H2AFY => Active_H2AFY
   catalyst: Active_PARP1
123. Regulation_of_PARP1_on_H2AFX_using_Other: NonActive_H2AFX => Active_H2AFX
   catalyst: Active_PARP1
124. Regulation_of_PARP1_on_HIST1H2AA_using_Other: NonActive_HIST1H2AA => Active_HIST1H2AA
   catalyst: Active_PARP1
125. Regulation_of_PARP1_on_H2AFZ_using_Other: NonActive_H2AFZ => Active_H2AFZ
   catalyst: Active_PARP1
126. Regulation_of_PARP1_on_H2AFB1_using_Other: NonActive_H2AFB1 => Active_H2AFB1
   catalyst: Active_PARP1
127. Regulation_of_PARP1_on_H2AFB2_using_Other: NonActive_H2AFB2 => Active_H2AFB2
   catalyst: Active_PARP1
128. Regulation_of_PARP1_on_H2AFY2_using_Other: NonActive_H2AFY2 => Active_H2AFY2
   catalyst: Active_PARP1
129. Regulation_of_PARP1_on_H2AFB3_using_Other: NonActive_H2AFB3 => Active_H2AFB3
   catalyst: Active_PARP1
130. Regulation_of_PARP1_on_H2AFJ_using_Other: NonActive_H2AFJ => Active_H2AFJ
   catalyst: Active_PARP1
131. Regulation_of_PARP1_on_H2AFV_using_Other: NonActive_H2AFV => Active_H2AFV
   catalyst: Active_PARP1
132. Regulation_of_PARP1_on_HIST4H4_using_Other: NonActive_HIST4H4 => Active_HIST4H4
   catalyst: Active_PARP1
133. Regulation_of_PARP1_on_HIST1H4F_using_Other: NonActive_HIST1H4F => Active_HIST1H4F
   catalyst: Active_PARP1
134. Regulation_of_PARP1_on_HIST1H4A_using_Other: NonActive_HIST1H4A => Active_HIST1H4A
   catalyst: Active_PARP1
135. Regulation_of_PARP1_on_HIST1H4B_using_Other: NonActive_HIST1H4B => Active_HIST1H4B
   catalyst: Active_PARP1
136. Regulation_of_PARP1_on_HIST1H4C_using_Other: NonActive_HIST1H4C => Active_HIST1H4C
   catalyst: Active_PARP1
137. Regulation_of_PARP1_on_HIST1H4D_using_Other: NonActive_HIST1H4D => Active_HIST1H4D
   catalyst: Active_PARP1
138. Regulation_of_PARP1_on_HIST1H4E_using_Other: NonActive_HIST1H4E => Active_HIST1H4E
   catalyst: Active_PARP1
139. Regulation_of_PARP1_on_HIST1H4H_using_Other: NonActive_HIST1H4H => Active_HIST1H4H
   catalyst: Active_PARP1
140. Regulation_of_PARP1_on_HIST1H4I_using_Other: NonActive_HIST1H4I => Active_HIST1H4I
   catalyst: Active_PARP1
141. Regulation_of_PARP1_on_HIST1H4J_using_Other: NonActive_HIST1H4J => Active_HIST1H4J
   catalyst: Active_PARP1
142. Regulation_of_PARP1_on_HIST1H4K_using_Other: NonActive_HIST1H4K => Active_HIST1H4K
   catalyst: Active_PARP1
143. Regulation_of_PARP1_on_HIST1H4L_using_Other: NonActive_HIST1H4L => Active_HIST1H4L
   catalyst: Active_PARP1
144. Regulation_of_PARP1_on_HIST2H4A_using_Other: NonActive_HIST2H4A => Active_HIST2H4A
   catalyst: Active_PARP1
145. Regulation_of_PARP1_on_HIST2H4B_using_Other: NonActive_HIST2H4B => Active_HIST2H4B
   catalyst: Active_PARP1
146. Regulation_of_PARP1_on_HIST3H2BB_using_Other: NonActive_HIST3H2BB => Active_HIST3H2BB
   catalyst: Active_PARP1
147. Regulation_of_PARP1_on_HIST1H2BM_using_Other: NonActive_HIST1H2BM => Active_HIST1H2BM
   catalyst: Active_PARP1
148. Regulation_of_PARP1_on_HIST1H2BA_using_Other: NonActive_HIST1H2BA => Active_HIST1H2BA
   catalyst: Active_PARP1
149. Regulation_of_PARP1_on_HIST1H2BC_using_Other: NonActive_HIST1H2BC => Active_HIST1H2BC
   catalyst: Active_PARP1
150. Regulation_of_PARP1_on_HIST1H2BD_using_Other: NonActive_HIST1H2BD => Active_HIST1H2BD
   catalyst: Active_PARP1
151. Regulation_of_PARP1_on_HIST1H2BE_using_Other: NonActive_HIST1H2BE => Active_HIST1H2BE
   catalyst: Active_PARP1
152. Regulation_of_PARP1_on_HIST1H2BF_using_Other: NonActive_HIST1H2BF => Active_HIST1H2BF
   catalyst: Active_PARP1
153. Regulation_of_PARP1_on_HIST1H2BG_using_Other: NonActive_HIST1H2BG => Active_HIST1H2BG
   catalyst: Active_PARP1
154. Regulation_of_PARP1_on_HIST1H2BH_using_Other: NonActive_HIST1H2BH => Active_HIST1H2BH
   catalyst: Active_PARP1
155. Regulation_of_PARP1_on_HIST1H2BI_using_Other: NonActive_HIST1H2BI => Active_HIST1H2BI
   catalyst: Active_PARP1
156. Regulation_of_PARP1_on_HIST1H2BJ_using_Other: NonActive_HIST1H2BJ => Active_HIST1H2BJ
   catalyst: Active_PARP1
157. Regulation_of_PARP1_on_HIST1H2BK_using_Other: NonActive_HIST1H2BK => Active_HIST1H2BK
   catalyst: Active_PARP1
158. Regulation_of_PARP1_on_HIST1H2BL_using_Other: NonActive_HIST1H2BL => Active_HIST1H2BL
   catalyst: Active_PARP1
159. Regulation_of_PARP1_on_HIST1H2BN_using_Other: NonActive_HIST1H2BN => Active_HIST1H2BN
   catalyst: Active_PARP1
160. Regulation_of_PARP1_on_HIST2H2BE_using_Other: NonActive_HIST2H2BE => Active_HIST2H2BE
   catalyst: Active_PARP1
161. Regulation_of_PARP1_on_HIST2H2BF_using_Other: NonActive_HIST2H2BF => Active_HIST2H2BF
   catalyst: Active_PARP1
162. Regulation_of_APEX1_on_TDG_using_Other: NonActive_TDG => Active_TDG
   catalyst: Active_APEX1
163. Regulation_of_APEX1_on_SMUG1_using_Other: NonActive_SMUG1 => Active_SMUG1
   catalyst: Active_APEX1
164. Regulation_of_APEX1_on_MPG_using_Other: NonActive_MPG => Active_MPG
   catalyst: Active_APEX1
165. Regulation_of_APEX1_on_OGG1_using_Other: NonActive_OGG1 => Active_OGG1
   catalyst: Active_APEX1
166. Regulation_of_APEX1_on_MUTYH_using_Other: NonActive_MUTYH => Active_MUTYH
   catalyst: Active_APEX1
167. Regulation_of_APEX1_on_UNG_using_Other: NonActive_UNG => Active_UNG
   catalyst: Active_APEX1
168. Regulation_of_APEX1_on_NEIL3_using_Other: NonActive_NEIL3 => Active_NEIL3
   catalyst: Active_APEX1
169. Regulation_of_APEX1_on_CCNO_using_Other: NonActive_CCNO => Active_CCNO
   catalyst: Active_APEX1
170. Regulation_of_APEX1_on_MBD4_using_Other: NonActive_MBD4 => Active_MBD4
   catalyst: Active_APEX1
171. Regulation_of_APEX1_on_NEIL1_using_Other: NonActive_NEIL1 => Active_NEIL1
   catalyst: Active_APEX1
172. Regulation_of_APEX1_on_NEIL2_using_Other: NonActive_NEIL2 => Active_NEIL2
   catalyst: Active_APEX1
173. Regulation_of_APEX1_on_NTHL1_using_Other: NonActive_NTHL1 => Active_NTHL1
   catalyst: Active_APEX1
174. Regulation_of_PARP1_on_HIST1H1A_using_Other: NonActive_HIST1H1A => Active_HIST1H1A
   catalyst: Active_PARP1
175. Regulation_of_PARP1_on_HIST1H1B_using_Other: NonActive_HIST1H1B => Active_HIST1H1B
   catalyst: Active_PARP1
176. Regulation_of_PARP1_on_HIST1H1C_using_Other: NonActive_HIST1H1C => Active_HIST1H1C
   catalyst: Active_PARP1
177. Regulation_of_PARP1_on_HIST1H1D_using_Other: NonActive_HIST1H1D => Active_HIST1H1D
   catalyst: Active_PARP1
178. Regulation_of_PARP1_on_HIST1H1E_using_Other: NonActive_HIST1H1E => Active_HIST1H1E
   catalyst: Active_PARP1
179. Regulation_of_PARP1_on_HIST1H1T_using_Other: NonActive_HIST1H1T => Active_HIST1H1T
   catalyst: Active_PARP1
180. Regulation_of_RECQL4_on_APEX1_using_mRNA stability (translation): mRNA_APEX1 => NonActive_APEX1
   catalyst: Active_RECQL4
181. Regulation_of_NF-Y_on_OGG1_using_Transcription Regulation (transcription): mRNA_OGG1 => NonActive_OGG1
   catalyst: Active_NF-Y (trimer) transcription factor
182. Regulation_of_alkylating agents_on_Damaged DNA bases_using_mRNA stability (translation): Damaged DNA bases => Damaged DNA bases
   catalyst: alkylating agents
183. Regulation_of_APEX1_on_PTH_using_Transcription Regulation (transcription): mRNA_PTH => Active_PTH
   inhibitor: Active_APEX1
184. Regulation_of_APC_on_FEN1_using_mRNA stability (translation): mRNA_FEN1 => NonActive_FEN1
   inhibitor: Active_APC
185. Regulation_of_TP53_on_CDKN1A_using_Transcription Regulation (transcription): mRNA_CDKN1A => Active_CDKN1A
   catalyst: Active_TP53
186. Regulation_of_TP53_on_RECQL4_using_Transcription Regulation (transcription): mRNA_RECQL4 => Active_RECQL4
   inhibitor: Active_TP53